MNXR192153: 4-Hydroxycinnamyl alcohol 4-D-glucoside beta-D-glucosidase

Reaction: alpha-D-glucose + (E)-4-coumaroyl alcohol = 4-Hydroxycinnamyl alcohol 4-D-glucoside + H2O
Mass and charge balanced.
Compounds:
- alpha-D-glucose (MNXM1105027; chebi:17925), C6H12O6, charge 0, SMILES OC[C@H]1O[C@H](O)[C@H](O)[C@@H](O)[C@@H]1O
- (E)-4-coumaroyl alcohol (MNXM1368977; chebi:64555), C9H10O2, charge 0, SMILES OC/C=C/C1=CC=C(O)C=C1
- 4-Hydroxycinnamyl alcohol 4-D-glucoside (MNXM1370794; keggC:C05855), C15H20O7, charge 0, SMILES OC/C=C/C1=CC=C(O[C@@H]2O[C@H](CO)[C@@H](O)[C@H](O)[C@H]2O)C=C1
- H2O (WATER; mnx:WATER), H2O, charge 0, SMILES [H]O[H]
EC numbers: 3.2.1.126 (coniferin beta-glucosidase)

The same reaction in each source database:
- ModelSEED rxn15441 (4-Hydroxycinnamyl alcohol 4-D-glucoside beta-D-glucosidase; R04006): H2O + p-Coumaryl alcohol 4-O-glucoside = p-Coumaryl alcohol + alpha-D-Glucose
